Reaction: fraxetin + [Reduced NADPH---hemoprotein reductase] + O2 = [Oxidized NADPH---hemoprotein reductase] + sideretin (reduced form) + H2O
Not balanced or not checked.
Compounds:
- fraxetin (MNXM53872; chebi:5169), C10H8O5, charge 0, SMILES COC1=C(O)C(O)=C2OC(=O)C=CC2=C1
- [Reduced NADPH---hemoprotein reductase] (MNXM728239; keggC:C03024)
- O2 (MNXM735438; chebi:15379), O2, charge 0, SMILES O=O
- [Oxidized NADPH---hemoprotein reductase] (MNXM729103; keggC:C03161)
- sideretin (reduced form) (MNXM746667; chebi:142095), C10H8O6, charge 0, SMILES COC1=C(O)C(O)=C2OC(=O)C=CC2=C1O
- H2O (WATER; mnx:WATER), H2O, charge 0, SMILES [H]O[H]

The same reaction in each source database:
- KEGG: Fraxetin + [Reduced NADPH---hemoprotein reductase] + Oxygen <=> Sideretin + [Oxidized NADPH---hemoprotein reductase] + H2O

Names: fraxetin,[reduced NADPH---hemoprotein reductase]:oxygen oxidoreductase (5-hydroxylating); fraxetin 5-hydroxylase
EC numbers: 1.14.14.164 (fraxetin 5-hydroxylase)
Source identifiers: KEGG R12223
MetaNetX MNXR163718
